A KEGG ortholog group

Reactions catalysed
* 5alpha,9alpha,10beta-Triacetoxytaxa-4(20),11-dien-13alpha-ol + [Reduced NADPH---hemoprotein reductase] + Oxygen <=> 5alpha,9alpha,10beta-Triacetoxytaxa-4(20),11-dien-2alpha,13alpha-diol + [Oxidized NADPH---hemoprotein reductase] + H2O (R13835)

Functional classification
* KEGG Orthology (KO) > Not Included in Pathway or Brite > Unclassified: metabolism > Enzymes with EC numbers
* Enzymes > 1. Oxidoreductases > 1.14  Acting on paired donors, with incorporation or reduction of molecular oxygen > 1.14.14  With reduced flavin or flavoprotein as one donor, and incorporation of one atom of oxygen into the other donor > 1.14.14.183  this ortholog

This ortholog is taxoid 2alpha-hydroxylase.
KEGG ortholog K25953
EC: 1.14.14.183

References
* Chau M et al. Taxol biosynthesis: Molecular cloning and characterization of a cytochrome P450 taxoid 7 beta-hydroxylase. Chem Biol 11:663-72 (2004) doi:10.1016/j.chembiol.2004.02.025
* Chau M and Croteau R. Molecular cloning and characterization of a cytochrome P450 taxoid 2alpha-hydroxylase involved in Taxol biosynthesis. Arch Biochem Biophys 427:48-57 (2004) doi:10.1016/j.abb.2004.04.016
